Possible Homo sapiens genes, matched automatically to the figure's text: NEAT1, ADAR, ENDOV, MAVS, IRF3, SUV39H1

Caption: a | Genome-wide inverted Alu repeats in introns and in 3′ untranslated regions (UTRs) form intramolecular RNA duplexes (Alu dsRNAs), which are edited by adenosine deaminases acting on RNA (ADARs). Inosines at intronic Alu dsRNAs are recognized by the splicing machinery as guanosines, thus effectively creating new splice sites, which results in the inclusion of intronic Alu sequences in the mature mRNAs (Alu exonization). b | Extensively edited Alu dsRNAs are retained in nuclear paraspeckles by a mechanism involving p54nrb and the long non-coding RNA nuclear paraspeckle assembly transcript 1(NEAT1).The formation of paraspeckles is absolutely dependent on NEAT1.p54nrb, and perhaps also NEAT1, bind specifically to inosine-containing RNAs such as extensively edited Alu dsRNA. Under certain conditions, such as stress, the paraspeckle-trapped RNA may be released into the cytoplasm for translation, as seen with the mouse Ctn RNA. Editing of short interspersed nuclear element (SINE) dsRNA within the 3′ UTR of the Ctn RNA leads to its nuclear retention. When cells are placed under stress, Ctn RNA is cleaved and polyadenylated at an alternative site, resulting in the loss of the edited SINE sequences and release of the mRNA from the nucleus as the protein-coding mCat2 (cationic amino acid transporter 2) mRNA. c | Extensively edited Alu dsRNAs may be degraded by endonuclease V (EndoV) together with Tudor-SN (TSN), thereby controlling the expression levels of genes harbouring Alu repeats. d | Extensively edited Alu dsRNA containing multiple and consecutive I·U mismatched wobble pairs (I·U-dsRNA) may suppress the interferon (IFN) signalling pathway, which would otherwise be activated by unedited Alu dsRNAs. Unedited long dsRNAs (viral and cellular) are potent inducers of IFN signalling. I·U-dsRNA may competitively inhibit the binding of dsRNA to retinoic acid-inducible gene 1(RIG1)or melanoma differentiation-associated protein 5 (MDA5), both of which are cytosolic sensors for dsRNA and upstream regulators of the mitochondrial antiviral signalling adaptor protein (MAVS)-mediated IFN activation pathway. e | Extensively edited Alu dsRNAs containing multiple inosines may contribute to heterochromatin formation and gene silencing. Vigilin binds to RNA containing multiple inosines, such as extensively edited Alu dsRNAs. Vigilin has been shown to form a complex with ADAR1, RNA helicase A (RHA), and 86 kDa subunit of Ku antigen (KU86)–KU70, which recruits the histone methyltransferase SUV39H1. SUV39H1 catalyses the methylation of H3 Lys9 (H3K9me), an epigenetic mark that is recognized by heterochromatin protein 1 (HP1), leading to the formation of heterochromatin and to gene silencing. AP1, activator protein-1; IRF3, interferon regulatory factor 3; NF-κB, nuclear factor-κB; pre-mRNA, precursor mRNA. Part a adapted from REF. , Nature Publishing Group.
Paper: A-to-I editing of coding and non-coding RNAs by ADARs. Kazuko Nishikura. Nat Rev Mol Cell Biol. ;17(2):83-96. PMC4824625, Figure 3
Pathway figure: A-to-I editing of coding and non-coding RNAs by ADARs
